(S)-malate(in) + 2-oxoglutarate(out) = (S)-malate(out) + 2-oxoglutarate(in)
Rhea reaction RHEA:71587

Participants:
- (S)-malate [(S)-malate(2−)] (inside): CHEBI:15589; formula C4H4O5, charge -2; SMILES O=C([O-])C[C@H](O)C(=O)[O-]
- 2-oxoglutarate [2-oxoglutarate(2−)] (outside): CHEBI:16810; formula C5H4O5, charge -2; SMILES O=C([O-])CCC(=O)C(=O)[O-]
- (S)-malate [(S)-malate(2−)] (outside): CHEBI:15589; formula C4H4O5, charge -2; SMILES O=C([O-])C[C@H](O)C(=O)[O-]
- 2-oxoglutarate [2-oxoglutarate(2−)] (inside): CHEBI:16810; formula C5H4O5, charge -2; SMILES O=C([O-])CCC(=O)C(=O)[O-]
Reaction SMILES (left to right): O=C([O-])C[C@H](O)C(=O)[O-].O=C([O-])CCC(=O)C(=O)[O-]>>O=C([O-])C[C@H](O)C(=O)[O-].O=C([O-])CCC(=O)C(=O)[O-]
Status: approved, transport across a membrane, chemically balanced.
Gene Ontology function: GO:0015367 oxoglutarate:malate antiporter activity
Cross-references: Reactome R-HSA-198440.7; Reactome R-HSA-376851.6

Enzymes curated in Swiss-Prot (6 proteins, 6 organisms):
- Bos taurus (Bovine): SLC25A11, Mitochondrial 2-oxoglutarate/malate carrier protein (P22292; experimental; PMID:8363582, PMID:14598172, PMID:27479487, PMID:3814587)
- Homo sapiens (Human): SLC25A11, Mitochondrial 2-oxoglutarate/malate carrier protein (Q02978; experimental; PMID:25637873)
- Mus musculus (Mouse): Slc25a11, Mitochondrial 2-oxoglutarate/malate carrier protein (Q9CR62; experimental; PMID:38577966)
- Rattus norvegicus (Rat): Slc25a11, Mitochondrial 2-oxoglutarate/malate carrier protein (P97700; experimental; PMID:3355813, PMID:5083502, PMID:7703504)
- Sus scrofa (Pig): SLC25A11, Mitochondrial 2-oxoglutarate/malate carrier protein (F1RFX9; experimental; PMID:4063354)
- Caenorhabditis elegans: misc-1, Mitochondrial 2-oxoglutarate/malate carrier protein (P90992; by similarity)

Literature: PMID:8363582, PMID:4063354
